Reactions and enzymes of one metabolic pathway
1. malonyl-CoA + cyanidin 3-O-beta-D-glucoside = CoA + cyanidin 3-O-(6-O-malonyl-beta-D-glucoside)
   enzyme: anthocyanin 6''-O-malonyltransferase (EC 2.3.1.171)
   note: anthocyanin 6''-O-malonyltransferase; natural substrates
   ids: KEGG R06817; MetaCyc RXN-15335; BRENDA BS373738
2. Cyanidin 3-O-(6-O-malonyl-beta-D-glucoside) + Malonyl-CoA <=> Cyanidin 3-O-3'',6''-O-dimalonylglucoside + CoA
   enzyme:  (EC 2.3.1)
   note: malonyl-CoA:anthocyanidin 3-O-glucoside-3'',6''-O-dimalonyltransferase; natural substrates
   ids: KEGG R07885; MetaCyc RXN-15336
Gene names in square brackets are Swiss-Prot proteins with that EC number.

Pathway: cyanidin dimalonylglucoside biosynthesis (MetaCyc pathway; reactions matched in BKMS-react)